Relations of Homo sapiens methylarsonate(1-) in HumanCyc, through Pathway Commons
These relations were computed from reaction records, so a cited paper may support only one of the underlying steps.

methylarsonate(1-) is produced from methylarsonic acid.